Data on one enzyme class from the literature (BRENDA) (part 5 of 17)
Reaction: 2 glutathione +

Cofactors (continued):
- NADPH; further papers [Fujii 2002, Savvides 2002, Su 2005, Erat 2005b, Minami 2003, Rendon 2004, Chew 2003, Erat 2003, Nagaoka 2004, Willmore 2007, Romero-Puertas 2006, Nagy 2007, Tekman 2008, Bishop 2007, Scott 2008, Tandogan 2007, Ulusu 2007, Morin 2008, Angelucci 2008, Yu 2007, Arning 2008, Burritt 2008, Park 2009, Sentuerk 2008, Sentuerk 2009]
- NADPH; further papers [Cardoso 2008, Tarrio 2008, Chen 2009, Senturk 2008, Senturk 2009, Sharma 2009, Iribarne 2009, Hong 2009, Abd Ellah 2008, Franco 2008, Rousar 2010, Ding 2009, Kertulis-Tartar 2009, Marty 2009, Tandogan 2010a, Zhao 2009a, Grellier 2010, Li 2010, Zhao 2009b, Tandogan 2010b, Liu 2009, Can 2010, Tandogan 2011, Al-Senaidy 2010, Yan 2013]
- NADPH; further papers [Karaman 2012, Ekinci 2013, Kedrowski 2014, Kim 2012, Arora 2013, Yadav 2013, Wu 2013, Gill 2013, Mhamdi 2010, Tandogan 2010c, Garcia-Leiro 2010, Plancarte 2017, Ji 2015, Adem 2016, Dawson 2017, Achary 2015]
- NADPH (200times more activity than with NADH); Sus scrofa [Boggaram 1978]
- NADPH (20times more activity than with NADH); Homo sapiens [Schirmer 1989]
- NADPH (48fold more activity than with NADH); Anabaena sp. [Danielson 1999]
- NADPH (5% of the activity with NADH, 3fold higher affinity of root enzyme compared to chloroplast enzyme); Pisum sativum [Bielawski 1986]
- NADPH (NADPH promoted aggregation of the enzyme); Homo sapiens [Worthington 1976]
- NADPH (a single enzyme uses both NADPH and NADH as hydrogen donors); Homo sapiens [Nakashima 1976]
- NADPH (absolute specificity for NADPH); Limnospira maxima, Oryctolagus cuniculus, Meriones unguiculatus, Oryza sativa, Chlamydomonas reinhardtii, Saccharomyces cerevisiae [Rendon 1986, Zanetti 1979, Le Trang 1983, Ida 1971a, Takeda 1993, Pandey 1997]
- NADPH (best electron donor); Euglena gracilis, Sus scrofa, Homo sapiens [Shigeoka 1987, Boggaram 1979, Worthington 1976, Montrichard 1999]
- NADPH (binding site structure); Plasmodium falciparum, Homo sapiens [Sarma 2003]
- NADPH (can utilize both NADPH and NADH, more active with NADPH); Plasmodium falciparum, Homo sapiens, Allochromatium vinosum, Achromobacter starkeyi, Anabaena sp. [Krauth-Siegel 1996, Schirmer 1989, Ruiz-Herrera 1968, Jiang 1999, Krauth-Siegel 1989]
- NADPH (dependent on); Homo sapiens, Mus musculus, Rattus norvegicus, Bos taurus, Oryctolagus cuniculus, Ovis aries, Equus caballus [Bjoerkhem-Bergman 2002, Dringen 2002]
- NADPH (diphosphate group is bound at the C-terminal edge of a parallel stranded beta-sheet as is common in nucleotide-binding proteins); Escherichia coli [Williams 1971]
- NADPH (from pentose phosphate pathway); Homo sapiens [Williams 2004]
- NADPH (utilizes NADPH but not NADH as electron donor); Phaeodactylum tricornutum [Arias 2010]

Metals and ions:
- Ba2+, Mn2+, and Mg2+ in a range of 0.01-5 mM have no effect on TrxR3 activity; Haemonchus contortus [Plancarte 2017]
- optimum ionic strength of enzyme is 50 mM TrisHCl; Oncorhynchus mykiss [Tekman 2008]
- Cd2+ (0.05 mM, 2fold stimulation); Pisum sativum [Romero-Puertas 2006]
- diphosphate (activates); Allochromatium vinosum [Chung 1975]
- Fe3+ (stimulates, AC50 value: 0.327 mM. Enzymatic activity in the presence of nontoxic iron (0.87 and 3 ppm) is activated, no changes are seen in the presence of toxic iron concentrations (30 and 300 ppm)); Rattus norvegicus [Gonul Baltaci 2018]
- KBr (below 0.1 M); Equus caballus [Garcia-Alfonso 1993]
- KCl (IC50: 0.51 M); Trachemys scripta [Willmore 2007]
- KH2PO4 (below 0.1 M); Equus caballus [Garcia-Alfonso 1993]
- Mg2+ (0.25, 1.1fold activation); Psychrobacter sp. ANT206 [Wang 2020]
- Mg2+ (activates); Oncorhynchus mykiss [Ekinci 2013]
- Mg2+ (slight activation); Cyberlindnera mrakii [Miki 1996]
- Mn2+ (activates); Cyberlindnera mrakii [Miki 1996]
- Na+ (activates); Allochromatium vinosum [Chung 1975]
- NaBr (activates); Homo sapiens [Moroff 1978]
- NaCl (activates); Homo sapiens [Moroff 1978]
- NaCl (most active in 1.0 M NaCl and 62.5% of its full activity remains in 3.0 M NaCl, demonstrating its high salt tolerance); Psychrobacter sp. ANT206 [Wang 2020]
- NaF (below 0.1 M); Equus caballus [Garcia-Alfonso 1993]
- NH4+ (activates); Allochromatium vinosum [Chung 1975]
- NH4Cl (below 0.1 M); Equus caballus [Garcia-Alfonso 1993]
- phosphate (activates); Allochromatium vinosum [Chung 1975]
- phosphate (optimum concentration of potassium phosphate: 0.1 M); Hemicentrotus pulcherrimus [Ii 1974]
- selenium (regulates the enzyme expression pattern, enzyme contains a catalytic selenocysteine); Mus musculus [Su 2005]
- SO42- (stimulates); Allochromatium vinosum [Chung 1975]
- Sodium acetate (activates); Homo sapiens [Moroff 1978]
- Sodium citrate (activates); Homo sapiens [Moroff 1978]
- Sodium phosphate (activates); Homo sapiens [Moroff 1978]
- Zn2+ (glutathione reductase is non-competitively inhibited up to 2 mM and activated above this concentration); Saccharomyces cerevisiae [Tandogan 2007]

Activators (+):
- NaCl and H2O2 induce enzyme expression in roots; Oryza sativa [Tsai 2005]
- glutathione reductase activity is not activated by up to 1 mM sodium arsenate; Pteris vittata, Pteris ensiformis [Kertulis-Tartar 2009]
- oxidative agents, e.g. cumene hydroperoxide or xanthine, increase the flux through the pentose phosphate pathway and enzyme activity; Homo sapiens [Williams 2004]
- abscisic acid (0.1 mM, significant enhancement of activity 24 h after treatment); Vigna unguiculata [Contour-Ansel 2006]
- alpha-crystallin (2 mg/ml causes 37% increase in activity, 1 mg/ml causes 20% enhancement); Homo sapiens [Rachdan 2005]
- amikacin; Homo sapiens [Senturk 2008]
- amoxicillin; Homo sapiens [Senturk 2008]
- ampicillin (leads to slight activation in vivo); Rattus norvegicus [Erat 2005b]
- cadmium (100 mM, 111% and 100% enhancement of enzyme activity in root tissue after 7 and 14 days, respectively); Triticum aestivum [Yannarelli 2007]
- captopril (5-10 mM, the best enhancement (30%) is achieved using 10 mM); Homo sapiens [Rachdan 2005]
- clindamycin; Homo sapiens [Senturk 2008]
- cysteine (redox active disulfide at the catalytic site); Homo sapiens [Krauth-Siegel 1989, Stoll 1997]
- DL-dithiothreitol (0.25-4 mM, the best enhancement of activity (96.6%) is obtained by a concentration of 1 mM); Homo sapiens [Rachdan 2005]
- doxorubicin (differences between drug-sensitive and drug-resistant cells, overview); Homo sapiens [Bjoerkhem-Bergman 2002]
- FAD analogues; Homo sapiens [Cunningham 1994]
- FAD analogues (properties of glutathione reductase reconstituted with FAD analogues); Homo sapiens, Oryctolagus cuniculus [Krauth-Siegel 1985, Zanetti 1986]
- gentamycin sulfate (leads to slight activation in vivo); Rattus norvegicus [Erat 2005b]
- GSH (0.25 mM, 37% enhancement of activity); Homo sapiens [Rachdan 2005]
- H2O2 (increases enzyme activity); Oryza sativa [Tsai 2005]
- KCl; Homo sapiens [Worthington 1976]
- Lincomycin; Homo sapiens [Senturk 2008]
- Melatonin (0.02 mM); Homo sapiens, Rattus norvegicus [Erat 2006]
- NaBr (non-linear); Homo sapiens [Moroff 1978]
- NaCl (increases enzyme activity involving plasma membrane NADPH-oxidase); Oryza sativa [Tsai 2005]
- NaCl (non-linear); Homo sapiens [Moroff 1978]
- NADP+ (stimulates); Homo sapiens [Carlberg 1985b]
- NADPH (substrate inhibition by excess of NADPH); Homo sapiens [Carlberg 1985b]
- Nicotine (0.5 mg/kg, 11.8% enhancement of enzymatic activity in brain); Rattus norvegicus [Erat 2007]
- penicillin G (leads to slight activation in vivo); Rattus norvegicus [Erat 2005b]
- phenanthrene (exposure to 0.5 microM phenanthrene results in significant increases in the levels of both enzymatic and non-enzymatic antioxidants, with the levels of total glutathione and ascorbate doubling, and the activities of GR increasing by 20fold after 72 h of exposure to PHEN); Riccia fluitans [Burritt 2008]
- Selenite (4fold increase in activity in U-1256 cells, less pronounced in presence of doxorubicin, differences between drug-sensitive and drug-resistant cells, overview); Homo sapiens [Bjoerkhem-Bergman 2002]
- Sodium acetate (non-linear); Homo sapiens [Moroff 1978]
- Sodium citrate (non-linear); Homo sapiens [Moroff 1978]
- Sodium phosphate; Homo sapiens [Worthington 1976]
- Sodium phosphate (activates at sub-saturating concentrations, linear); Homo sapiens [Moroff 1978]
- streptomycin sulfate (leads to slight activation in vivo); Rattus norvegicus [Erat 2005b]
- teicoplanin (leads to slight activation in vivo); Rattus norvegicus [Erat 2005b]
- Thiamphenicol (leads to slight activation in vivo); Rattus norvegicus [Erat 2005b]
- thioltransferase (1 unit, 43% enhancement of activity); Homo sapiens [Rachdan 2005]

Enzyme: EC 1.8.1.7: glutathione-disulfide reductase.

References:
[Krauth-Siegel 1996] Krauth-Siegel, R.L.; Mueller, J.G.; Lottspeich, F.; Schirmer, R.H. Glutathione reductase and glutamate dehydrogenase of Plasmodium falciparum, the causative agent of tropical malaria (1996), Eur. J. Biochem., 235, 345-350.
[Schirmer 1989] Schirmer, R.H.; Krauth-Siegel, R.L.; Schulz, G.E. Glutathione reductase (1989), Coenzymes and cofactors, Glutathione, Chem. Biochem. Med. Aspects Pt. A (Dolphin D, Poulson R, Avromonic O, eds. ) John Wiley & Sons, New York, 3, 553-596.
[Williams 1971] Williams, C.H.; Arscott, L.D. Glutathione reductase (Escherichia coli) (1971), Methods Enzymol., 17, 503-509.
[Moroff 1978] Moroff, G.; Kosow, D.P. Characterization of human platelet glutathione reductase (1978), Biochim. Biophys. Acta, 527, 327-336.
[Ruiz-Herrera 1968] Ruiz-Herrera, J.; Amezcua-Ortega, R.; Trujillo, A. Purification and properties of a disulfide reductase obtained from Achromobacter starkeyi (1968), J. Biol. Chem., 243, 4083-4088.
[Shigeoka 1987] Shigeoka, S.; Onishi, T.; Nakano, Y.; Kitaoka, S. Characterization and physiological function of glutathione reductase in Euglena gracilis z (1987), Biochem. J., 242, 511-515.
[Boggaram 1979] Boggaram, V.; Brobjer, T.; Larson, K.; Mannervik, B. Purification of glutathione reductase from porcine erythrocytes by the use of affinity chromatography on 2,5-ADP-Sepharose 4B and crystallization of the enzyme (1979), Anal. Biochem., 98, 335-340.
[Boggaram 1978] Boggaram, V.; Larson, K.; Mannervik, B. Characterization of glutathione reductase from porcine erythrocytes (1978), Biochim. Biophys. Acta, 527, 337-347.
[Worthington 1976] Worthington, D.J.; Rosemeyer, M.A. Glutathione reductase from human erythrocytes. Catalytic properties and aggregation (1976), Eur. J. Biochem., 67, 231-238.
[Nakashima 1976] Nakashima, K.; Miwa, S.; Yamauchi, K. Human erythrocyte glutathione reductase. I. Purification and properties (1976), Biochim. Biophys. Acta, 445, 309-323.
[Krauth-Siegel 1985] Krauth-Siegel, R.L.; Schirmer, R.H.; Ghisla, S. FAD analogues as prosthetic groups of human glutathione reductase. Properties of the modified enzyme species and comparisons with the active site structure (1985), Eur. J. Biochem., 148, 335-344.
[Bielawski 1986] Bielawski, W.; Joy, K.W. Properties of glutathione reductase from chloroplasts and roots of pea (1986), Phytochemistry, 25, 2261-2265.
[Rendon 1986] Rendon, J.L.; Calcagno, M.; Mendoza-Hernandez, G.; Ondarza, R.N. Purification, properties, and oligomeric structure of glutathione reductase from the cyanobacterium Spirulina maxima (1986), Arch. Biochem. Biophys., 248, 215-223.
[Zanetti 1979] Zanetti, G. Rabbit liver glutathione reductase. Purification and properties (1979), Arch. Biochem. Biophys., 198, 241-246.
[Zanetti 1986] Zanetti, G.; Beretta, C.; Malandra, D. Properties of rabbit liver glutathione reductase reconstituted with FAD analogs (1986), Arch. Biochem. Biophys., 244, 831-837.
[Le Trang 1983] Le Trang, N.; Bhargava, K.K.; Cerami, A. Purification of glutathione reductase from gerbil liver in two steps (1983), Anal. Biochem., 133, 94-99.
[Chung 1975] Chung, Y.C.; Hurlbert, R.E. Purification and properties of the glutathione reductase of Chromatium vinosum (1975), J. Bacteriol., 123, 203-211.
[Ii 1974] Ii, I.; Sakai, H. Glutathione reductase in the sea urchin egg. I. Purification and general properties (1974), Biochim. Biophys. Acta, 350, 141-150.
[Ida 1971a] Ida, S.; Morita, Y. Studies on respiratory enzymes in rice kernel. Part VII. Purification of an acidic flavoprotein, glutathione reductase, from rice embryos (1971), Agric. Biol. Chem., 35, 1542-1549.
[Garcia-Alfonso 1993] Garcia-Alfonso, C.; Martinez-Galisteo, E.; Llobell, A.; Barcena, J.A.; Lopez-Barea, J. Horse-liver glutathione reductase: purification and characterization (1993), Int. J. Biochem., 25, 61-68.
[Cunningham 1994] Cunningham, M.L.; Zvelebil, M.J.J.M.; Fairlamb, A.H. Mechanism of inhibition of trypanothione reductase and glutathione reductase by trivalent organic arsenicals (1994), Eur. J. Biochem., 221, 285-295.
[Takeda 1993] Takeda, T.; Ishikawa, T.; Shigeoka, S.; Hirayama, O.; Mitsunaga, T. Purification and characterization of glutathione reductase from Chlamydomonas reinhardtii (1993), J. Gen. Microbiol., 139, 2233-2238.
[Pandey 1997] Pandey, A.; Iyengar, L.; Katiyar, S.S. Modification of an essential amino group of glutathione reductase from yeast by pyridoxal 5'-phosphate (1997), J. Enzyme Inhib., 12, 143-154.
[Jiang 1999] Jiang, F.; Mannervik, B. Optimized heterologous expression of glutathione reductase from cyanobacterium Anabaena PCC 7120 and characterization of the recombinant protein (1999), Protein Expr. Purif., 15, 92-98.
[Miki 1996] Miki, T.; Tsujimoto, Y.; Miyabe, S.; Sugiyama, K.i.; Izawa, S.; Inoue, Y.; Kimura, A. Oxidative stress response in yeast: purification and characterization of glutathione reductase from Hansenula mrakii (1996), Biosci. Biotechnol. Biochem., 60, 1207-1209.
[Danielson 1999] Danielson, U.H.; Jiang, F.; Hansson, L.O.; Mannervik, B. Probing the kinetic mechanism and coenzyme specificity of glutathione reductase from the Cyanobacterium Anabaena PCC 7120 by redesign of the pyridine-nucleotide-binding site (1999), Biochemistry, 38, 9254-9263.
[Krauth-Siegel 1989] Krauth-Siegel, R.L.; Jockers-Scheruebl, M.C.; Becker, K.; Schirmer, R.H. NADPH-dependent disulphide reductases (1989), Biochem. Soc. Trans., 17, 315-317.
[Stoll 1997] Stoll, V.S.; Simpson, S.J.; Krauth-Siegel, R.L.; Walsh, C.T.; Pai, E.F. Glutathione reductase turned into trypanothione reductase: structural analysis of an engineered change in substrate specificity (1997), Biochemistry, 36, 6437-6447.
[Montrichard 1999] Montrichard, F.; Le Guen, F.; Laval-Martin, D.L.; Davioud-Charvet, E. Evidence for the co-existence of glutathione reductase and trypanothione reductase in the non-trypanosomatid Euglenozoa: Euglena gracilis Z (1999), FEBS Lett., 442, 29-33.
[Carlberg 1985b] Carlberg, I.C.; Sahlman, L.; Mannervik, B. The effect of 2,4,6-trinitrobenzenesulfonate on mercuric reductase, glutathione reductase and lipoamide dehydrogenase (1985), FEBS Lett., 180, 102-106.
[Tsai 2005] Tsai, Y.C.; Hong, C.Y.; Liu, L.F.; Kao, C.H. Expression of ascorbate peroxidase and glutathione reductase in roots of rice seedlings in response to NaCl and H2O2 (2005), J. Plant Physiol., 162, 291-299.
[Bjoerkhem-Bergman 2002] Bjoerkhem-Bergman, L.; Jonsson, K.; Eriksson, L.C.; Olsson, J.M.; Lehmann, S.; Paul, C.; Bjornstedt, M. Drug-resistant human lung cancer cells are more sensitive to selenium cytotoxicity. Effects on thioredoxin reductase and glutathione reductase (2002), Biochem. Pharmacol., 63, 1875-1884.
[Williams 2004] Williams, A.C.; Ford, W.C. Functional significance of the pentose phosphate pathway and glutathione reductase in the antioxidant defenses of human sperm (2004), Biol. Reprod., 71, 1309-1316.
[Fujii 2002] Fujii, T.; Endo, T.; Fujii, J.; Taniguchi, N. Differential expression of glutathione reductase and cytosolic glutathione peroxidase, GPX1, in developing rat lungs and kidneys (2002), Free Radic. Res., 36, 1041-1049.
[Savvides 2002] Savvides, S.N.; Scheiwein, M.; Bohme, C.C.; Arteel, G.E.; Karplus, P.A.; Becker, K.; Schirmer, R.H. Crystal structure of the antioxidant enzyme glutathione reductase inactivated by peroxynitrite (2002), J. Biol. Chem., 277, 2779-2784.
[Su 2005] Su, D.; Novoselov, S.V.; Sun, Q.A.; Moustafa, M.E.; Zhou, Y.; Oko, R.; Hatfield, D.L.; Gladyshev, V.N. Mammalian selenoprotein thioredoxin/glutathione reductase: roles in disulfide bond formation and sperm maturation (2005), J. Biol. Chem., 280, 26491-26498.
[Erat 2005b] Erat, M.; Sakiroglu, H.; Ciftci, M. Effects of some antibiotics on glutathione reductase activities from human erythrocytes in vitro and from rat erythrocytes in vivo (2005), J. Enzyme Inhib. Med. Chem., 20, 69-74.
[Minami 2003] Minami, Y.; Kohama, T.; Sekimoto, Y.J.; Akasaka, K.; Matsubara, H. Isolation and characterization of glutathione reductase from Physarum polycephalum and stage-specific expression of the enzyme in life-cycle stages with different oxidation-reduction levels (2003), J. Eukaryot. Microbiol., 50, 317-323.
[Sarma 2003] Sarma, G.N.; Savvides, S.N.; Becker, K.; Schirmer, M.; Schirmer, R.H.; Karplus, P.A. Glutathione reductase of the malarial parasite Plasmodium falciparum: crystal structure and inhibitor development (2003), J. Mol. Biol., 328, 893-907.
[Dringen 2002] Dringen, R.; Gutterer, J.M. Glutathione reductase from bovine brain (2002), Methods Enzymol., 348, 281-288.
[Rendon 2004] Rendon, J.L.; del Arenal, I.P.; Guevara-Flores, A.; Uribe, A.; Plancarte, A.; Mendoza-Hernandez, G. Purification, characterization and kinetic properties of the multifunctional thioredoxin-glutathione reductase from Taenia crassiceps metacestode (cysticerci) (2004), Mol. Biochem. Parasitol., 133, 61-69.
[Chew 2003] Chew, O.; Rudhe, C.; Glaser, E.; Whelan, J. Characterization of the targeting signal of dual-targeted pea glutathione reductase (2003), Plant Mol. Biol., 53, 341-356.
[Erat 2003] Erat, M.; Sakiroglu, H.; Ciftci, M. Purification and characterization of glutathione reductase from bovine erythrocytes (2003), Prep. Biochem. Biotechnol., 33, 283-300.
[Nagaoka 2004] Nagaoka, Y.; Iuchi, Y.; Ikeda, Y.; Fujii, J. Glutathione reductase is expressed at high levels in pancreatic islet cells (2004), Redox Rep., 9, 321-324.
[Contour-Ansel 2006] Contour-Ansel, D.; Torres-Franklin, M.L.; Cruz DE Carvalho, M.H.; DArcy-Lameta, A.; Zuily-Fodil, Y. Glutathione reductase in leaves of cowpea: cloning of two cDNAs, expression and enzymatic activity under progressive drought stress, desiccation and abscisic acid treatment (2006), Ann. Bot., 98, 1279-1287.
[Rachdan 2005] Rachdan, D.; Lou, M.F.; Harding, J.J. Glutathione reductase from human cataract lenses can be revived by reducing agents and by a molecular chaperone, alpha-crystallin (2005), Curr. Eye Res., 30, 919-925.
[Erat 2006] Erat, M.; Ciftci, M. Effect of melatonin on enzyme activities of glutathione reductase from human erythrocytes in vitro and from rat erythrocytes in vivo (2006), Eur. J. Pharmacol., 537, 59-63.
[Erat 2007] Erat, M.; Ciftci, M.; Gumustekin, K.; Gul, M. Effects of nicotine and vitamin E on glutathione reductase activity in some rat tissues in vivo and in vitro (2007), Eur. J. Pharmacol., 554, 92-97.
[Willmore 2007] Willmore, W.G.; Storey, K.B. Purification and properties of glutathione reductase from liver of the anoxia-tolerant turtle, Trachemys scripta elegans (2007), Mol. Cell. Biochem., 297, 139-149.
[Romero-Puertas 2006] Romero-Puertas, M.C.; Corpas, F.J.; Sandalio, L.M.; Leterrier, M.; Rodriguez-Serrano, M.; Del Rio, L.A.; Palma, J.M. Glutathione reductase from pea leaves: Response to abiotic stress and characterization of the peroxisomal isozyme (2006), New Phytol., 170, 43-52.
[Yannarelli 2007] Yannarelli, G.G.; Fernandez-Alvarez, A.J.; Santa-Cruz, D.M.; Tomaro, M.L. Glutathione reductase activity and isoforms in leaves and roots of wheat plants subjected to cadmium stress (2007), Phytochemistry, 68, 505-512.
[Nagy 2007] Nagy, P.; Ashby, M.T. Kinetics and mechanism of the oxidation of the glutathione dimer by hypochlorous Acid and catalytic reduction of the chloroamine product by glutathione reductase (2007), Chem. Res. Toxicol., 20, 79-87.
[Tekman 2008] Tekman, B.; Ozdemir, H.; Senturk, M.; Ciftci, M. Purification and characterization of glutathione reductase from rainbow trout (Oncorhynchus mykiss) liver and inhibition effects of metal ions on enzyme activity (2008), Comp. Biochem. Physiol. C, 148, 117-121.
[Bishop 2007] Bishop, G.M.; Dringen, R.; Robinson, S.R. Zinc stimulates the production of toxic reactive oxygen species (ROS) and inhibits glutathione reductase in astrocytes (2007), Free Radic. Biol. Med., 42, 1222-1230.
[Scott 2008] Scott, D.; Toney, M.; Muzikar, M. Harnessing the mechanism of glutathione reductase for synthesis of active site bound metallic nanoparticles and electrical connection to electrodes (2008), J. Am. Chem. Soc., 130, 865-874.
[Tandogan 2007] Tandogan, B.; Ulusu, N.N. The inhibition kinetics of yeast glutathione reductase by some metal ions (2007), J. Enzyme Inhib. Med. Chem., 22, 489-495.
[Ulusu 2007] Ulusu, N.N.; Tandogan, B. Purification and kinetic properties of glutathione reductase from bovine liver (2007), Mol. Cell. Biochem., 303, 45-51.
[Morin 2008] Morin, C.; Besset, T.; Moutet, J.C.; Fayolle, M.; Brueckner, M.; Limosin, D.; Becker, K.; Davioud-Charvet, E. The aza-analogues of 1,4-naphthoquinones are potent substrates and inhibitors of plasmodial thioredoxin and glutathione reductases and of human erythrocyte glutathione reductase (2008), Org. Biomol. Chem., 6, 2731-2742.
[Angelucci 2008] Angelucci, F.; Miele, A.E.; Boumis, G.; Dimastrogiovanni, D.; Brunori, M.; Bellelli, A. Glutathione reductase and thioredoxin reductase at the crossroad: the structure of Schistosoma mansoni thioredoxin glutathione reductase (2008), Proteins, 72, 936-945.
[Yu 2007] Yu, J.; Zhou, C. Crystal structure of glutathione reductase Glr1 from the yeast Saccharomyces cerevisiae (2007), Proteins Struct. Funct. Bioinform., 68, 972-979.
[Arning 2008] Arning, J.; Dringen, R.; Schmidt, M.; Thiessen, A.; Stolte, S.; Matzke, M.; Bottin-Weber, U.; Caesar-Geertz, B.; Jastorff, B.; Ranke, J. Structure-activity relationships for the impact of selected isothiazol-3-one biocides on glutathione metabolism and glutathione reductase of the human liver cell line Hep G2 (2008), Toxicology, 246, 203-212.
[Burritt 2008] Burritt, D.J. The polycyclic aromatic hydrocarbon phenanthrene causes oxidative stress and alters polyamine metabolism in the aquatic liverwort Riccia fluitans L (2008), Plant Cell Environ., 31, 1416-1431.
[Park 2009] Park, U.H.; Han, H.S.; Um, E.; An, X.H.; Kim, E.J.; Um, S.J. Redox regulation of transcriptional activity of retinoic acid receptor by thioredoxin glutathione reductase (TGR) (2009), Biochem. Biophys. Res. Commun., 390, 241-246.
[Sentuerk 2008] Sentuerk, M.; Guelcin, I.; Ciftci, M.; Kuefrevioglu, O.I. Dantrolene inhibits human erythrocyte glutathione reductase (2008), Biol. Pharm. Bull., 31, 2036-2039.
[Sentuerk 2009] Sentuerk, M.; Talaz, O.; Ekinci, D.; Cavdar, H.; Kuefrevio?lu, O.I. In vitro inhibition of human erythrocyte glutathione reductase by some new organic nitrates (2009), Bioorg. Med. Chem. Lett., 19, 3661-3663.
[Cardoso 2008] Cardoso, L.; Ferreira, S.; Hermes-Lima, M. Reductive inactivation of yeast glutathione reductase by Fe(II) and NADPH (2008), Comp. Biochem. Physiol. A, 151, 313-321.
[Tarrio 2008] Tarrio, N.; Garcia-Leiro, A.; Cerdan, M.E.; Gonzalez-Siso, M.I. The role of glutathione reductase in the interplay between oxidative stress response and turnover of cytosolic NADPH in Kluyveromyces lactis (2008), FEMS Yeast Res., 8, 597-606.
[Chen 2009] Chen, C.J.; Huang, C.Y.; Huang, J.K.; Lin, C.Y.; Lin, C.T. Cloning, expression, and purification of a functional glutathione reductase from sweet potato (Ipomoea batatas [L.] Lam): Kinetic studies and characterization (2009), J. Agric. Food Chem., 57, 4403-4408.
[Senturk 2008] Senturk, M.; Kufrevioglu, O.I.; Ciftci, M. Effects of some antibiotics on human erythrocyte glutathione reductase: an in vitro study (2008), J. Enzyme Inhib. Med. Chem., 23, 144-148.
[Senturk 2009] Senturk, M.; Irfan Kufrevioglu, O.; Ciftci, M. Effects of some analgesic anaesthetic drugs on human erythrocyte glutathione reductase: an in vitro study (2009), J. Enzyme Inhib. Med. Chem., 24, 420-424.
[Sharma 2009] Sharma, M.; Khanna, S.; Bulusu, G.; Mitra, A. Comparative modeling of thioredoxin glutathione reductase from Schistosoma mansoni: a multifunctional target for antischistosomal therapy (2009), J. Mol. Graph. Model., 27, 665-675.
[Iribarne 2009] Iribarne, F.; Paulino, M.; Aguilera, S.; Tapia, O. Assaying phenothiazine derivatives as trypanothione reductase and glutathione reductase inhibitors by theoretical docking and Molecular Dynamics studies (2009), J. Mol. Graph. Model., 28, 371-381.
[Hong 2009] Hong, C.Y.; Chao, Y.Y.; Yang, M.Y.; Cho, S.C.; Huei Kao, C. Na+ but not Cl- or osmotic stress is involved in NaCl-induced expression of glutathione reductase in roots of rice seedlings (2009), J. Plant Physiol., 166, 1598-1606.
[Abd Ellah 2008] Abd Ellah, M.R.; Okada, K.; Goryo, M.; Kobayashi, S.; Oishi, A.; Yasuda, J. Total glutathione and glutathione reductase in bovine erythrocytes and liver biopsy (2008), J. Vet. Med. Sci., 70, 861-864.
[Franco 2008] Franco, J.L.; Posser, T.; Mattos, J.J.; Sanchez-Chardi, A.; Trevisan, R.; Oliveira, C.S.; Carvalho, P.S.; Leal, R.B.; Marques, M.R.; Bainy, A.C.; Dafre, A.L. Biochemical alterations in juvenile carp (Cyprinus carpio) exposed to zinc: glutathione reductase as a target (2008), Mar. Environ. Res., 66, 88-89.
[Rousar 2010] Rousar, T.; Parik, P.; Kucera, O.; Bartos, M.; Cervinkova, Z. Glutathione reductase is inhibited by acetaminophen-glutathione conjugate in vitro (2010), Physiol. Res., 59, 225-232.
[Ding 2009] Ding, S.; Lu, Q.; Zhang, Y.; Yang, Z.; Wen, X.; Zhang, L.; Lu, C. Enhanced sensitivity to oxidative stress in transgenic tobacco plants with decreased glutathione reductase activity leads to a decrease in ascorbate pool and ascorbate redox state (2009), Plant Mol. Biol., 69, 577-592.
[Kertulis-Tartar 2009] Kertulis-Tartar, G.M.; Rathinasabapathi, B.; Ma, L.Q. Characterization of glutathione reductase and catalase in the fronds of two Pteris ferns upon arsenic exposure (2009), Plant Physiol. Biochem., 47, 960-965.
[Marty 2009] Marty, L.; Siala, W.; Schwarzlaender, M.; Fricker, M.D.; Wirtz, M.; Sweetlove, L.J.; Meyer, Y.; Meyer, A.J.; Reichheld, J.P.; Hell, R. The NADPH-dependent thioredoxin system constitutes a functional backup for cytosolic glutathione reductase in Arabidopsis (2009), Proc. Natl. Acad. Sci. USA, 106, 9109-9114.
[Tandogan 2010a] Tandogan, B.; Ulusu, N.N. Purification and kinetics of bovine kidney cortex glutathione reductase (2010), Protein Pept. Lett., 17, 667-674.
[Arias 2010] Arias, D.G.; Marquez, V.E.; Beccaria, A.J.; Guerrero, S.A.; Iglesias, A.A. Purification and characterization of a glutathione reductase from Phaeodactylum tricornutum (2010), Protist, 161, 91-101.
[Zhao 2009a] Zhao, Y.; Seefeldt, T.; Chen, W.; Wang, X.; Matthees, D.; Hu, Y.; Guan, X. Effects of glutathione reductase inhibition on cellular thiol redox state and related systems (2009), Arch. Biochem. Biophys., 485, 56-62.
[Grellier 2010] Grellier, P.; Maroziene, A.; Nivinskas, H.; Sarlauskas, J.; Aliverti, A.; Cenas, N. Antiplasmodial activity of quinones: roles of aziridinyl substituents and the inhibition of Plasmodium falciparum glutathione reductase (2010), Arch. Biochem. Biophys., 494, 32-39.
[Li 2010] Li, S.; Zhang, J.; Li, J.; Chen, D.; Matteucci, M.; Curd, J.; Duan, J.X. Inhibition of both thioredoxin reductase and glutathione reductase may contribute to the anticancer mechanism of TH-302 (2010), Biol. Trace Elem. Res., 136, 294-301.
[Zhao 2009b] Zhao, Y.; Seefeldt, T.; Chen, W.; Carlson, L.; Stoebner, A.; Hanson, S.; Foll, R.; Matthees, D.P.; Palakurthi, S.; Guan, X. Increase in thiol oxidative stress via glutathione reductase inhibition as a novel approach to enhance cancer sensitivity to X-ray irradiation (2009), Free Radic. Biol. Med., 47, 176-183.
[Tandogan 2010b] Tandogan, B.; Ulusu, N.N. Inhibition of purified bovine liver glutathione reductase with some metal ions (2010), J. Enzyme Inhib. Med. Chem., 25, 68-73.
[Liu 2009] Liu, X.; Sturla, S.J. Profiling patterns of glutathione reductase inhibition by the natural product illudin S and its acylfulvene analogues (2009), Mol. Biosyst., 5, 1013-1024.
[Can 2010] Can, B.; Kulaksiz Erkmen, G.; Dalmizrak, O.; Ogus, I.H.; Ozer, N. Purification and characterisation of rat kidney glutathione reductase (2010), Protein J., 29, 250-256.
[Tandogan 2011] Tandogan, B.; Guevenc, A.; Calis, I.; Ulusu, N.N. In vitro effects of compounds isolated from Sideritis brevibracteata on bovine kidney cortex glutathione reductase (2011), Acta Biochim. Pol., 58, 471-475.
[Al-Senaidy 2010] Al-Senaidy, A. Purification and characterization of glutathione reductase from camel (Camelus dromedaries) erythrocytes (2010), Eur. J. Sci. Res., 48, 142-154.
[Yan 2013] Yan, J.; Ralston, M.M.; Meng, X.; Bongiovanni, K.D.; Jones, A.L.; Benndorf, R.; Nelin, L.D.; Joshua Frazier, W.; Rogers, L.K.; Smith, C.V.; Liu, Y. Glutathione reductase is essential for host defense against bacterial infection (2013), Free Radic. Biol. Med., 61C, 320-332.
[Karaman 2012] Karaman, M.; Akkemik, E.; Budak, H.; Ciftci, M. In vitro effects of some drugs on human erythrocyte glutathione reductase (2012), J. Enzyme Inhib. Med. Chem., 27, 18-23.
[Ekinci 2013] Ekinci, D.; Sentuerk, M. Assesment of metal inhibition of antioxidant enzyme glutathione reductase from rainbow trout liver (2013), J. Enzyme Inhib. Med. Chem., 28, 11-15.
[Kedrowski 2014] Kedrowski, B.L.; Gutow, J.H.; Stock, G.; Smith, M.; Jordan, C.; Masterson, D.S. Glutathione reductase activity with an oxidized methylated glutathione analog (2014), J. Enzyme Inhib. Med. Chem., 29, 491-494.
[Kim 2012] Kim, I.S.; Kim, Y.S.; Yoon, H.S. Glutathione reductase from Oryza sativa increases acquired tolerance to abiotic stresses in a genetically modified Saccharomyces cerevisiae strain (2012), J. Microbiol. Biotechnol., 22, 1557-1567.
[Arora 2013] Arora, K.; Ahmad, R.; Srivastava, A. Purification and characterization of glutathione reductase (E.C. 1.8.1.7) from bovine filarial worms Setaria cervi (2013), J. Parasit. Dis., 37, 94-104.
[Yadav 2013] Yadav, S.S.; Srikanth, E.; Singh, N.; Rathaur, S. Identification of GR and TrxR systems in Setaria cervi: Purification and characterization of glutathione reductase (2013), Parasitol. Int., 62, 193-198.
[Wu 2013] Wu, T.M.; Lin, W.R.; Kao, Y.T.; Hsu, Y.T.; Yeh, C.H.; Hong, C.Y.; Kao, C.H. Identification and characterization of a novel chloroplast/mitochondria co-localized glutathione reductase 3 involved in salt stress response in rice (2013), Plant Mol. Biol., 83, 379-390.
[Gill 2013] Gill, S.S.; Anjum, N.A.; Hasanuzzaman, M.; Gill, R.; Trivedi, D.K.; Ahmad, I.; Pereira, E.; Tuteja, N. Glutathione and glutathione reductase: a boon in disguise for plant abiotic stress defense operations (2013), Plant Physiol. Biochem., 70, 204-212.
[Mhamdi 2010] Mhamdi, A.; Hager, J.; Chaouch, S.; Queval, G.; Han, Y.; Taconnat, L.; Saindrenan, P.; Gouia, H.; Issakidis-Bourguet, E.; Renou, J.P.; Noctor, G. Arabidopsis GLUTATHIONE REDUCTASE1 plays a crucial role in leaf responses to intracellular hydrogen peroxide and in ensuring appropriate gene expression through both salicylic acid and jasmonic acid signaling pathways (2010), Plant Physiol., 153, 1144-1160.
[Tandogan 2010c] Tandogan, B.; Ulusu, N.N. Comparative in vitro effects of some metal ions on bovine kidney cortex glutathione reductase (2010), Prep. Biochem. Biotechnol., 40, 405-411.
[Garcia-Leiro 2010] Garcia-Leiro, A.; Cerdan, M.E.; Gonzalez-Siso, M.I. A functional analysis of Kluyveromyces lactis glutathione reductase (2010), Yeast, 27, 431-441.
[Plancarte 2017] Plancarte, A.; Nava, G.; Munguia, J.A. A new thioredoxin reductase with additional glutathione reductase activity in Haemonchus contortus (2017), Exp. Parasitol., 177, 82-92 .
[Ji 2015] Ji, M.; Barnwell, C.V.; Grunden, A.M. Characterization of recombinant glutathione reductase from the psychrophilic Antarctic bacterium Colwellia psychrerythraea (2015), Extremophiles, 19, 863-874 .
[Adem 2016] Adem, S.; Ciftci, M. Purification and Characterization of glucose 6-phosphate dehydrogenase, 6-phosphogluconate dehydrogenase, and glutathione reductase from rat heart and inhibition effects of furosemide, digoxin, and dopamine on the enzymes aActivities (2016), J. Biochem. Mol. Toxicol., 30, 295-301 .
[Dawson 2017] Dawson, N.J.; Storey, K.B. Passive regeneration of glutathione Glutathione reductase regulation from the freeze-tolerant North American wood frog, Rana sylvatica (2017), J. Exp. Biol., 220, 3162-3171 .
[Achary 2015] Achary, V.M.; Reddy, C.S.; Pandey, P.; Islam, T.; Kaul, T.; Reddy, M.K. Glutathione reductase a unique enzyme molecular cloning, expression and biochemical characterization from the stress adapted C4 plant, Pennisetum glaucum (L.) R. Br (2015), Mol. Biol. Rep., 42, 947-962 .
[Gonul Baltaci 2018] Gonul Baltaci, N.; Guler, C.; Ceylan, H.; Kalin, S.N.; Adem, S.; Kocpinar, E.F.; Erdogan, O.; Budak, H. In vitro and in vivo effects of iron on the expression and activity of glucose 6-phosphate dehydrogenase, 6-phosphogluconate dehydrogenase, and glutathione reductase in rat spleen (2018), J. Biochem. Mol. Toxicol., 2018, e22229 .
[Wang 2020] Wang, Y.; Wang, Q.; Hou, Y. A new cold-adapted and salt-tolerant glutathione reductase from antarctic psychrophilic bacterium Psychrobacter sp. and its resistance to oxidation (2020), Int. J. Mol. Sci., 21, 420 .